(+)-sesaminol 2-O-beta-D-glucoside (cpd32155) in ModelSEED biochemistry

formula C26H28O12, charge 0, mass 532.5; SMILES OC[C@H]1O[C@@H](Oc2cc3c(cc2[C@H]2OC[C@H]4[C@@H]2CO[C@@H]4c2ccc4c(c2)OCO4)OCO3)[C@H](O)[C@@H](O)[C@@H]1O; InChIKey HVDZWQPYIXKSCL-LFZZSFSNSA-N

MetaCyc CPD-14838

Formed in:
- UDP-glucose + (+)-sesaminol => UDP + H+ + (+)-sesaminol 2-O-beta-D-glucoside (rxn45792)
Consumed in:
- UDP-glucose + (+)-sesaminol 2-O-beta-D-glucoside <=> UDP + H+ + (+)-sesaminol 2-O-beta-D-gentiobioside (rxn47697)